LINC02159 (Homo sapiens): relations recorded in Comparative Toxicogenomics Database

LINC02159 is affected by Lactic Acid [PMID 30851411]; S-(1,2-dichlorovinyl)-L-cysteine [PMID 35811015]; benzo[a]pyrene [PMID 27901495]; lipopolysaccharide [PMID 35811015]; sodium arsenite [PMID 34032870].